SynGO synapse annotation of Rogdi
GO-CAM causal activity model. Organism: Rattus norvegicus.
Rationale: Analyses of synaptic vesicle docking complexes using quantitative (iTRAQ) mass spectrometry reveal the presence of ROGDI in the presynapse.. Experimental description: From Results "To isolate docking complexes from rat brain, we first prepared synaptosomes and subjected them to limited proteolysis to dissociate pre- and postsynaptic membranes"
Gene products: Rogdi

Annotated activities:
1. activity of Rogdi [cell fractionation, mass spectrometry: PMID 23622064]
   occurs in: presynapse (part of cerebral hemisphere) [PMID 23622064]